# Frexalimab (USAN/INN)
KEGG drug D12620

[Properties]
* Formula: C6492H9964N1704O2030S40
* Exact mass: 145555.7662
* Mol weight: 145645.44
* Type: Peptide Monoclonal antibody
* Sequence: (Heavy chain) EVQLQESGPG LVKPSETLSL TCTVSGDSIT NGFWIWIRKP PGNKLEYMGY ISYSGSTYYN PSLKSRISIS RDTSKNQFSL KLSSVTAADT GVYYCAYRSY GRTPYYFDYW GQGTTLTVSS ASTKGPSVFP LAPSSKSTSG GTAALGCLVK DYFPEPVTVS WNSGALTSGV HTFPAVLQSS GLYSLSSVVT VPSSSLGTQT YICNVNHKPS NTKVDKKAEP KSCDKTHTCP PCPAPELLGG PSVFLFPPKP KDTLMISRTP EVTCVVVDVS HRDPEVKFNW YVDGVEVHNA KTKPREEQYN STYRVVSVLT VLHQDWLNGK EYKCAVSNKA LPAPIEKTIS KAKGQPREPQ VYTLPPSRDE LTKNQVSLTC LVKGFYPSDI AVEWESNGQP ENNYKTTPPV LDSDGSFFLY SKLTVDKSRW QQGNVFSCSV MHEALHNHYT QKSLSLSPGK (Light chain) DIVMTQSPSF LSASVGDRVT ITCKASSNLG HAVAWYQQKP GKSPKLLIYS ASNRYTGVPD RFSGSGSGTD FTLTISSLQP EDFADYFCQQ YDDYPYTFGG GTKLEIKRTV AAPSVFIFPP SDEQLKSGTA SVVCLLNNFY PREAKVQWKV DNALQSGNSQ ESVTEQDSKD STYSLSSTLT LSKADYEKHK VYACEVTHQG LSSPVTKSFN RGEC (Disulfide birdge: H22-H95, H223-L214, H147-H203, H229-H'229, H232-H'232, H264-H324, H370-H428, H'22-H'95, H'223-L'214, H'147-H'203, H'264-H'324, H'370-H'428, L23-L88, L134-L194, L'23-L'88, L'134-L'194)

[Efficacy]
* Immunomodulator, Anti-CD40 ligand antibody

[Targets]
* TNFSF5 (CD40L, CD154)

[Pathways of the targets]
* Cytokine-cytokine receptor interaction (hsa04060)
* Cell adhesion molecule (CAM) interaction (hsa04514)
* T cell receptor signaling pathway (hsa04660)
* Intestinal immune network for IgA production (hsa04672)

[Comment]
* Treatment of autoimmune and neurologic diseases

[Cross-references]
* CAS: 2515463-86-0
* PubChem: 497621033
